Reaction: aldehyde (CHEBI:17478) + water (CHEBI:15377) + NAD(1-) (CHEBI:57540) => hydron (CHEBI:15378) + NADH(2-) (CHEBI:57945) + carboxylic acid (CHEBI:33575)

Mechanism proposal 1 (rating 3 of 3): The catalysis follows a sequential mechanism in which NAD+ binds prior to aldehyde. The aldehyde then undergoes nucleophilic attack by Cys302, forming a covalent intermediate. Next, the carbonyl hydride is transferred to the A-side of the nicotinamide ring. In the rate-limiting step, Glu268 activates a water molecule for nucleophilic attack at the acyl-sulphur bond, releasing the acid product prior to NADH dissociation. Lys192 and Glu399 stabilise the transition state during the hydride transfer.
Step 1. Glu268 acts as a base to abstract a proton from a water molecule which then activates Cys302.
Step 2. There is nucleophilic attack on the electrophilic aldehyde by the thiolate group of Cys302, forming a tetrahedral intermediate.
Step 3. The tetrahedral intermediate collapses and a hydride is transferred to NAD, forming NADH.
Step 4. Glu268 activates a water molecule for nucleophilic attack on the aldehyde intermediate, eliminating Cys302 and forming the product.
Step 5. In an inferred reaction step Cys302 is reprotonated and Glu268 is protonated to regenerate the native state of the enzyme.
Chemical components: bimolecular nucleophilic addition, enzyme-substrate complex formation, inferred reaction step, overall product formed, native state of enzyme regenerated, hydride transfer, enzyme-substrate complex cleavage, aromatic bimolecular nucleophilic addition, intermediate collapse, cofactor used, overall reactant used, intermediate formation, proton transfer
References: (PMID:7873540); (PMID:9228056); (PMID:9228057); (PMID:7819202)

Catalytic residues:
- Lys209 (Lys192 in PDB 1o04 chain A, CATH 3.40.605.10): electrostatic stabiliser
- Glu285 (Glu268 in PDB 1o04 chain A, CATH 3.40.605.10): electrostatic stabiliser, proton acceptor, proton donor
- Cys319 (Ser302 in PDB 1o04 chain A, CATH 3.40.309.10): covalently attached, electrostatic stabiliser, nucleofuge, nucleophile, proton acceptor, proton donor
- Glu416 (Glu399 in PDB 1o04 chain A, CATH 3.40.309.10): electrostatic stabiliser

The enzyme is aldehyde dehydrogenase (NAD+) (class 2) (EC 1.2.1.3), M-CSA entry 803. Reference protein: ALDH2 (P05091) of Homo sapiens (Human).
Aldehyde dehydrogenase (ALDH) catalyses the oxidation of toxic aldehydes to their corresponding acids, using NAD. The human mitochondrial form of ALDH is called class 2 ALDH.
